# (2E,6E)-farnesyl-diphosphate diphosphate-lyase [cyclizing, (+)-corvol-ether-B-forming]
KEGG reaction R11828

Equation:
trans,trans-Farnesyl diphosphate + H2O <=> (+)-Corvol ether B + Diphosphate

Compounds:
H2O (C00001, H2O)
Diphosphate (C00013, H4P2O7)
trans,trans-Farnesyl diphosphate (C00448, C15H28O7P2)
(+)-Corvol ether B (C21681, C15H26O)

Enzymes:
(+)-corvol ether B synthase (EC 4.2.3.163)

Cross-references:
RHEA: 53647
